# NOD-like receptor signaling pathway - Homo sapiens (human)
KEGG pathway hsa04621
Organism: Homo sapiens (human) (Eukaryotes > Animals > Mammals > Primates)
Class: Organismal Systems > Immune system

Specific families of pattern recognition receptors are responsible for detecting various pathogens and generating innate immune responses. The intracellular NOD-like receptor (NLR) family contains more than 20 members in mammals and plays a pivotal role in the recognition of intracellular ligands. NOD1 and NOD2, two prototypic NLRs, sense the cytosolic presence of the bacterial peptidoglycan fragments that escaped from endosomal compartments, driving the activation of NF-{kappa}B and MAPK, cytokine production and apoptosis. On the other hand, a different set of NLRs induces caspase-1 activation through the assembly of multiprotein complexes called inflammasomes. The activated of caspase-1 regulates maturation of the pro-inflammatory cytokines IL-1B, IL-18 and drives pyroptosis.

[Interactions and regulation]
SUGT1 activates NOD1.
NOD1 activates ATG16L1 and RIPK2.
ATG16L1 binds ATG5 and ATG12.
ATG16L1 activates GABARAP group (GABARAP, GABARAPL2, GABARAPL1, MAP1LC3BP1, MAP1LC3C, MAP1LC3B2, MAP1LC3B, MAP1LC3A).
ATG12 activates GABARAP group.
ATG5 binds ATG12.
ATG5 activates GABARAP group.
RIPK2 activates IKBKG.
IKBKG binds CHUK/IKBKB.
CHUK/IKBKB phosphorylates NFKBIA/NFKBIB.
NFKBIA/NFKBIB dissociates from NFKB1/RELA.
NFKB1/RELA activates IL1B, IL18, IL6, TNF, CXCL8, CXCL1/CXCL2/CXCL3, CCL2, CCL5 and CAMP.
RIPK2 activates TAB1/TAB2/TAB3 and TRAF3.
TRAF3 activates IKBKE.
IKBKE binds TBK1 and TANK.
IKBKE activates IRF3/IRF7 by phosphorylation.
IRF3/IRF7 activates IFNA1 group (IFNA1, IFNA2, IFNA4, IFNA5, IFNA6, IFNA7, IFNA8, IFNA10, IFNA13, IFNA14, IFNA16, IFNA17, IFNA21, IFNB1).
TAB1/TAB2/TAB3 binds MAP3K7.
MAP3K7 activates CHUK/IKBKB, MAPK1/MAPK3, MAPK8/MAPK9/MAPK10 and MAPK14 group (MAPK14, MAPK11, MAPK13, MAPK12) by phosphorylation.
MAPK1/MAPK3 activates JUN by phosphorylation.
JUN activates IL1B, IL18, IL6, TNF, CXCL8, CXCL1/CXCL2/CXCL3, CCL2, CCL5 and CAMP.
MAPK14 group activates JUN by phosphorylation.
MAPK8/MAPK9/MAPK10 activates JUN by phosphorylation.
RBCK1/RNF31/SHARPIN activates RIPK2 by ubiquitination.
XIAP activates RIPK2 by ubiquitination.
BIRC2/BIRC3 activates RIPK2 by ubiquitination.
CARD6 activates RIPK2.
TRIP6 activates RIPK2.
CARD9 activates RIPK2.
TRAF2/TRAF5/TRAF6 activates RIPK2.
TNFAIP3 activates RIPK2.
NOD2 activates MAVS.
MAVS activates TRAF3.
ERBIN inhibits NOD2.
NOD2 activates RIPK2, ATG12, ATG5 and ATG16L1.
NLRX1 inhibits MAVS.
ATP activates P2RX7.
CTSB activates NLRP3.
NLRP3 binds CARD8 and PYCARD.
PYCARD binds CASP1.
BCL2 inhibits NLRP1.
NLRP1 binds PYCARD.
PYCARD activates CASP1.
BCL2L1 inhibits NLRP1.
NOD2 activates NLRP1.
IRF9 binds STAT1/STAT2.
Calcium cation activates GPRC6A/CASR.
GPRC6A/CASR activates PLCB1 group (PLCB1, PLCB2, PLCB3, PLCB4).
PLCB1 group activates D-myo-Inositol 1,4,5-trisphosphate.
D-myo-Inositol 1,4,5-trisphosphate activates ITPR1/ITPR2/ITPR3.
ITPR1/ITPR2/ITPR3 activates Calcium cation.
Calcium cation activates NLRP3.
RNASEL activates DHX33.
DHX33 binds MAVS.
MAVS activates NLRP3 by binding.
MAVS binds MFN1/MFN2.
NEK7 activates NLRP3.
BRCC3 activates NLRP3.
GPSM3 inhibits NLRP3.
PYDC1 inhibits PYCARD.
PYDC2 inhibits PYCARD.
CASP8 activates CASP1.
CASP8 binds FADD.
CASP12 inhibits CASP1.
CARD16/CARD18 inhibits CASP1.
CASP5 activates GSDMD.
GSDMD activates NLRP3.
CASP4 activates GSDMD.
TLR4 activates TICAM1 and MYD88.
TICAM1 activates IRF3/IRF7.
MYD88 activates IRAK4.
IRAK4 binds TRAF6.
IRAK4 activates IKBKG.
NFKBIA/NFKBIB activates NFKB1/RELA by dissociation.
NFKB1/RELA activates NLRP3.
TRAF6 binds IKBKG.
IFNA1 group activates IFNAR1/IFNAR2.
IFNAR1/IFNAR2 activates JAK1 and TYK2.
JAK1 binds TYK2.
JAK1 activates STAT1/STAT2.
NAMPT activates CYBB.
CYBB binds CYBA.
L-Homocysteine activates CYBB.
RIPK3/RIPK1 activates DNM1L.
TXNIP binds TXN2/TXN.
TXNIP activates NLRP3.
SUGT1 activates NLRP3.
SUGT1 binds HSP90AA1/HSP90AB1.
HSP90AA1/HSP90AB1 binds NLRP3.
NLRP6 binds PYCARD.
Nitric oxide inhibits NLRP3.
IRGM inhibits NLRP3.
MEFV binds PSTPIP1.
MEFV inhibits PYCARD.
NAIP activates NLRC4.
NLRC4 binds PYCARD.
NLRP7 binds PYCARD.
NLRP12 binds PYCARD.
CASP1 activates IL1B, IL18 and GSDMD.
NLRP12 inhibits NFKB1/RELA.
RHOA activates PKN1/PKN2.
IFI16 inhibits AIM2.
AIM2 binds PYCARD.
TP53BP1 inhibits AIM2.
PRKCD activates NLRC4 by phosphorylation.
PYDC5 inhibits AIM2.
IFI16 activates STING1.
STING1 activates TBK1.
TBK1 activates IRF3/IRF7 and NFKB1/RELA.
NFKB1/RELA activates IFNA1 group.
The complex of PKN1/PKN2 + YWHAE inhibits MEFV by phosphorylation.
MEFV binds PYCARD.
IFI16 binds PYCARD.
PSTPIP1 activates MEFV.

[Genes]
TANK (10010): TRAF family member associated NFKB activator [K12650]
DEFB4B (100289462): defensin beta 4B [K21100]
CASP12 (100506742): caspase 12 (gene/pseudogene) [K04741; EC 3.4.22.-]
DNM1L (10059): dynamin 1 like [K17065; EC 3.6.5.5]
NAMPT (10135): nicotinamide phosphoribosyltransferase [K03462; EC 2.4.2.12]
IRF9 (10379): interferon regulatory factor 9 [K04693]
NOD1 (10392): nucleotide binding oligomerization domain containing 1 [K08727]
TAB1 (10454): TGF-beta activated kinase 1 (MAP3K7) binding protein 1 [K04403]
RBCK1 (10616): RANBP2-type and C3HC4-type zinc finger containing 1 [K10630; EC 2.3.2.31]
TXNIP (10628): thioredoxin interacting protein [K20910]
PYDC5 (107181291): pyrin domain containing 5 [K20916]
SUGT1 (10910): SGT1 assembly cochaperone of MIS12 kinetochore complex [K12795]
RIPK3 (11035): receptor interacting serine/threonine kinase 3 [K08847; EC 2.7.11.1]
GABARAP (11337): GABA type A receptor-associated protein [K08341]
GABARAPL2 (11345): GABA type A receptor associated protein like 2 [K08341]
NLRP3 (114548): NLR family pyrin domain containing 3 [K12800]
CHUK (1147): component of inhibitor of nuclear factor kappa B kinase complex [K04467; EC 2.7.11.10]
CARD16 (114769): caspase recruitment domain family member 16 [K12806]
GBP4 (115361): guanylate binding protein 4 [K20899]
GBP5 (115362): guanylate binding protein 5 [K20898]
ANTXR2 (118429): ANTXR cell adhesion molecule 2 [K20909]
NEK7 (140609): NIMA related kinase 7 [K20876; EC 2.7.11.34]
MAPK14 (1432): mitogen-activated protein kinase 14 [K04441; EC 2.7.11.24]
TICAM1 (148022): TIR domain containing adaptor molecule 1 [K05842]
CTSB (1508): cathepsin B [K01363; EC 3.4.22.1]
PYDC2 (152138): pyrin domain containing 2 [K20911]
CYBA (1535): cytochrome b-245 alpha chain [K08009]
CYBB (1536): cytochrome b-245 beta chain [K21421; EC 1.-.-.-]
DEFA1 (1667): defensin alpha 1 [K05230]
DEFA3 (1668): defensin alpha 3 [K05230]
DEFA4 (1669): defensin alpha 4 [K05230]
DEFA5 (1670): defensin alpha 5 [K05230]
DEFA6 (1671): defensin alpha 6 [K05230]
DEFB4A (1673): defensin beta 4A [K21100]
NLRP6 (171389): NLR family pyrin domain containing 6 [K20863]
NLRP7 (199713): NLR family pyrin domain containing 7 [K20864]
GPRC6A (222545): G protein-coupled receptor class C group 6 member A [K04622]
NLRP1 (22861): NLR family pyrin domain containing 1 [K12798]
CARD8 (22900): caspase recruitment domain family member 8 [K12801]
TAB2 (23118): TGF-beta activated kinase 1 (MAP3K7) binding protein 2 [K04404]
PLCB1 (23236): phospholipase C beta 1 [K05858; EC 3.1.4.11]
GABARAPL1 (23710): GABA type A receptor associated protein like 1 [K08341]
PANX1 (24145): pannexin 1 [K03443]
TAB3 (257397): TGF-beta activated kinase 1 (MAP3K7) binding protein 3 [K12793]
TXN2 (25828): thioredoxin 2 [K03671]
PYDC1 (260434): pyrin domain containing 1 [K12802]
GBP1 (2633): guanylate binding protein 1 [K20899]
GBP2 (2634): guanylate binding protein 2 [K20897]
GBP3 (2635): guanylate binding protein 3 [K20899]
PYCARD (29108): PYD and CARD domain containing [K12799]
TBK1 (29110): TANK binding kinase 1 [K05410; EC 2.7.11.10]
CXCL1 (2919): C-X-C motif chemokine ligand 1 [K05505]
CXCL2 (2920): C-X-C motif chemokine ligand 2 [K05505]
CXCL3 (2921): C-X-C motif chemokine ligand 3 [K05505]
BIRC2 (329): baculoviral IAP repeat containing 2 [K16060]
BIRC3 (330): baculoviral IAP repeat containing 3 [K16060]
XIAP (331): X-linked inhibitor of apoptosis [K04725; EC 2.3.2.27]
HSP90AA1 (3320): heat shock protein 90 alpha family class A member 1 [K04079]
HSP90AB1 (3326): heat shock protein 90 alpha family class B member 1 [K04079]
STING1 (340061): stimulator of interferon response cGAMP interactor 1 [K12654]
IFI16 (3428): interferon gamma inducible protein 16 [K20914]
IFNA1 (3439): interferon alpha 1 [K05414]
IFNA2 (3440): interferon alpha 2 [K05414]
IFNA4 (3441): interferon alpha 4 [K05414]
IFNA5 (3442): interferon alpha 5 [K05414]
IFNA6 (3443): interferon alpha 6 [K05414]
IFNA7 (3444): interferon alpha 7 [K05414]
IFNA8 (3445): interferon alpha 8 [K05414]
IFNA10 (3446): interferon alpha 10 [K05414]
IFNA13 (3447): interferon alpha 13 [K05414]
IFNA14 (3448): interferon alpha 14 [K05414]
IFNA16 (3449): interferon alpha 16 [K05414]
IFNA17 (3451): interferon alpha 17 [K05414]
IFNA21 (3452): interferon alpha 21 [K05414]
IFNAR1 (3454): interferon alpha and beta receptor subunit 1 [K05130]
IFNAR2 (3455): interferon alpha and beta receptor subunit 2 [K05131]
IFNB1 (3456): interferon beta 1 [K05415]
IRGM (345611): immunity related GTPase M [K14139; EC 3.6.5.-]
IKBKB (3551): inhibitor of nuclear factor kappa B kinase subunit beta [K07209; EC 2.7.11.10]
IL1B (3553): interleukin 1 beta [K04519]
IL6 (3569): interleukin 6 [K05405]
CXCL8 (3576): C-X-C motif chemokine ligand 8 [K10030]
IL18 (3606): interleukin 18 [K05482]
IRF3 (3661): interferon regulatory factor 3 [K05411]
IRF7 (3665): interferon regulatory factor 7 [K09447]
ITPR1 (3708): inositol 1,4,5-trisphosphate receptor type 1 [K04958]
ITPR2 (3709): inositol 1,4,5-trisphosphate receptor type 2 [K04959]
ITPR3 (3710): inositol 1,4,5-trisphosphate receptor type 3 [K04960]
JAK1 (3716): Janus kinase 1 [K11217; EC 2.7.10.2]
JUN (3725): Jun proto-oncogene, AP-1 transcription factor subunit [K04448]
RHOA (387): ras homolog family member A [K04513]
GBP7 (388646): guanylate binding protein 7 [K20899]
MAP1LC3BP1 (392288): microtubule associated protein 1 light chain 3 beta pseudogene 1 [K10435]
DEFB103A (414325): defensin beta 103A [K23126]
MEFV (4210): MEFV innate immunity regulator, pyrin [K12803]
MAP1LC3C (440738): microtubule associated protein 1 light chain 3 gamma [K10435]
MYD88 (4615): MYD88 innate immune signal transduction adaptor [K04729]
NAIP (4671): NLR family apoptosis inhibitory protein [K12807]
NFKB1 (4790): nuclear factor kappa B subunit 1 [K02580]
NFKBIA (4792): NFKB inhibitor alpha [K04734]
NFKBIB (4793): NFKB inhibitor beta [K02581]
OAS1 (4938): 2'-5'-oligoadenylate synthetase 1 [K14216; EC 2.7.7.84]
OAS2 (4939): 2'-5'-oligoadenylate synthetase 2 [K14216; EC 2.7.7.84]
OAS3 (4940): 2'-5'-oligoadenylate synthetase 3 [K14216; EC 2.7.7.84]
P2RX7 (5027): purinergic receptor P2X 7 [K05220]
IRAK4 (51135): interleukin 1 receptor associated kinase 4 [K04733; EC 2.7.11.1]
TRPV2 (51393): transient receptor potential cation channel subfamily V member 2 [K04971]
PLCB2 (5330): phospholipase C beta 2 [K05858; EC 3.1.4.11]
PLCB3 (5331): phospholipase C beta 3 [K05858; EC 3.1.4.11]
PLCB4 (5332): phospholipase C beta 4 [K05858; EC 3.1.4.11]
TRPM7 (54822): transient receptor potential cation channel subfamily M member 7 [K04982; EC 2.7.11.1]
ATG16L1 (55054): autophagy related 16 like 1 [K17890]
RNF31 (55072): ring finger protein 31 [K11974; EC 2.3.2.31]
MFN1 (55669): mitofusin 1 [K21356; EC 3.6.5.-]
PRKCD (5580): protein kinase C delta [K06068; EC 2.7.11.13]
PKN1 (5585): protein kinase N1 [K06071; EC 2.7.11.13]
PKN2 (5586): protein kinase N2 [K06071, K23691; EC 2.7.11.13, 2.7.11.13]
DEFB103B (55894): defensin beta 103B [K23126]
ERBIN (55914): erbb2 interacting protein [K12796]
MAPK1 (5594): mitogen-activated protein kinase 1 [K04371; EC 2.7.11.24]
MAPK3 (5595): mitogen-activated protein kinase 3 [K04371; EC 2.7.11.24]
MAPK8 (5599): mitogen-activated protein kinase 8 [K04440; EC 2.7.11.24]
MAPK11 (5600): mitogen-activated protein kinase 11 [K04441; EC 2.7.11.24]
MAPK9 (5601): mitogen-activated protein kinase 9 [K04440; EC 2.7.11.24]
MAPK10 (5602): mitogen-activated protein kinase 10 [K04440; EC 2.7.11.24]
MAPK13 (5603): mitogen-activated protein kinase 13 [K04441; EC 2.7.11.24]
DHX33 (56919): DEAH-box helicase 33 [K17820; EC 5.6.2.6]
MAVS (57506): mitochondrial antiviral signaling protein [K12648]
NLRC4 (58484): NLR family CARD domain containing 4 [K12805]
CARD18 (59082): caspase recruitment domain family member 18 [K12806]
BCL2 (596): BCL2 apoptosis regulator [K02161]
RELA (5970): RELA proto-oncogene, NF-kB subunit [K04735]
BCL2L1 (598): BCL2 like 1 [K04570]
RNASEL (6041): ribonuclease L [K01165]
MAPK12 (6300): mitogen-activated protein kinase 12 [K04441; EC 2.7.11.24]
CCL2 (6347): C-C motif chemokine ligand 2 [K14624]
CCL5 (6352): C-C motif chemokine ligand 5 [K12499]
GPSM3 (63940): G protein signaling modulator 3 [K15838]
NOD2 (64127): nucleotide binding oligomerization domain containing 2 [K10165]
CARD9 (64170): caspase recruitment domain family member 9 [K12794]
MAP1LC3B2 (643246): microtubule associated protein 1 light chain 3 beta 2 [K10435]
STAT1 (6772): signal transducer and activator of transcription 1 [K11220]
STAT2 (6773): signal transducer and activator of transcription 2 [K11221]
MAP3K7 (6885): mitogen-activated protein kinase kinase kinase 7 [K04427; EC 2.7.11.25]
TLR4 (7099): toll like receptor 4 [K10160]
TNF (7124): tumor necrosis factor [K03156]
TNFAIP3 (7128): TNF alpha induced protein 3 [K11859; EC 3.4.19.12]
TP53BP1 (7158): tumor protein p53 binding protein 1 [K20915]
TRAF2 (7186): TNF receptor associated factor 2 [K03173; EC 2.3.2.27]
TRAF3 (7187): TNF receptor associated factor 3 [K03174]
TRAF5 (7188): TNF receptor associated factor 5 [K09849]
TRAF6 (7189): TNF receptor associated factor 6 [K03175; EC 2.3.2.27]
TRIP6 (7205): thyroid hormone receptor interactor 6 [K12792]
TRPM2 (7226): transient receptor potential cation channel subfamily M member 2 [K04977; EC 3.6.1.13]
DEFA1B (728358): defensin alpha 1B [K05230]
TXN (7295): thioredoxin [K03671]
TYK2 (7297): tyrosine kinase 2 [K11219; EC 2.7.10.2]
VDAC1 (7416): voltage dependent anion channel 1 [K05862]
VDAC2 (7417): voltage dependent anion channel 2 [K15040]
VDAC3 (7419): voltage dependent anion channel 3 [K15041]
YWHAE (7531): tyrosine 3-monooxygenase/tryptophan 5-monooxygenase activation protein epsilon [K06630]
BRCC3 (79184): BRCA1/BRCA2-containing complex subunit 3 [K11864; EC 3.4.19.-]
NLRX1 (79671): NLR family member X1 [K12653]
GSDMD (79792): gasdermin D [K20917]
MAP1LC3B (81631): microtubule associated protein 1 light chain 3 beta [K10435]
SHARPIN (81858): SHANK associated RH domain interactor [K20894]
CAMP (820): cathelicidin antimicrobial peptide [K13916]
CASP1 (834): caspase 1 [K01370; EC 3.4.22.36]
CASP4 (837): caspase 4 [K04394; EC 3.4.22.57, 3.4.22.64]
CASP5 (838): caspase 5 [K04395; EC 3.4.22.58]
CASP8 (841): caspase 8 [K04398; EC 3.4.22.61]
ANTXR1 (84168): ANTXR cell adhesion molecule 1 [K20909]
MAP1LC3A (84557): microtubule associated protein 1 light chain 3 alpha [K10435]
CASR (846): calcium sensing receptor [K04612]
CARD6 (84674): caspase recruitment domain family member 6 [K12797]
IKBKG (8517): inhibitor of nuclear factor kappa B kinase regulatory subunit gamma [K07210]
RIPK1 (8737): receptor interacting serine/threonine kinase 1 [K02861; EC 2.7.11.1]
RIPK2 (8767): receptor interacting serine/threonine kinase 2 [K08846; EC 2.7.11.1]
FADD (8772): Fas associated via death domain [K02373]
PSTPIP1 (9051): proline-serine-threonine phosphatase interacting protein 1 [K12804]
MCU (90550): mitochondrial calcium uniporter [K20858]
ATG12 (9140): autophagy related 12 [K08336]
NLRP12 (91662): NLR family pyrin domain containing 12 [K20865]
AIM2 (9447): absent in melanoma 2 [K12966]
ATG5 (9474): autophagy related 5 [K08339]
IKBKE (9641): inhibitor of nuclear factor kappa B kinase subunit epsilon [K07211; EC 2.7.11.10]
MFN2 (9927): mitofusin 2 [K06030; EC 3.6.5.-]

[Compounds on the reference map, across all species]
ATP; Calcium cation; L-Homocysteine; Potassium cation; Nitric oxide; D-myo-Inositol 1,4,5-trisphosphate

[Network elements]
Oligoadenylate synthetase (OAS)/RNase L pathway (N00515): OAS -> 2-5A -> RNASEL
NLRP3 inflammasome signaling pathway (N00742): (NLRP3+PYCARD) -> CASP1 -> (IL1B,IL18,IL33)
NLRC4 inflammasome signaling pathway (N00867): (NLRC4+PYCARD) -> CASP1 -> (IL1B,IL18)
Pyrin inflammasome signaling pathway (N00868): (MEFV+PYCARD) -> CASP1 -> (IL1B,IL18)
Non-canonical inflammasome signaling pathway (N00934): LPS -> CASP4/5 -> (NLRP3+PYCARD+CASP1) -> (IL1B,IL18)
NOD-NFKB signaling pathway (N00940): (NOD1,NOD2) -> RIPK2 -> IKK -> NFKBIA -> NFKB
NLRP1 inflammasome signaling pathway (N01567): (NLRP1+PYCARD) -> CASP1 -> (IL1B,IL18)
Regulation of NLRP3 inflammasome signaling pathway, NLRP3 inhibition (N01568): (CARD8,GPSM3,IRGM,NO) -| (NLRP3+PYCARD)
NALP12 inflammasome signaling pathway (N01569): (NLRP12+PYCARD) -> CASP1 -> (IL1B,IL18)
Regulation of Pyrin inflammasome signaling pathway, PSTPIP1 (N01570): PSTPIP1 -> MEFV

[Drugs]
Cinacalcet (USAN); Cinacalcet hydrochloride (JAN/USAN); Mifamurtide (USAN); Pralnacasan (USAN/INN); Canakinumab (USAN/INN); Gevokizumab (USAN/INN); Belnacasan (USAN/INN); Etelcalcetide (USAN/INN); Etelcalcetide hydrochloride (JAN/USAN); Evocalcet (JAN/INN); Inarigivir soproxil (USAN); Upacicalcet sodium hydrate (JAN); Deucravacitinib (JAN/USAN); Zimlovisertib (USAN); Eclitasertib (USAN/INN); Emavusertib (USAN/INN); Emavusertib hydrochloride (USAN); Selnoflast (USAN/INN); Selnoflast potassium (USAN); Dazukibart (USAN); Emavusertib mesylate (USAN); Emavusertib maleate (USAN); Emavusertib phosphate (USAN); emavusertib tosylate (USAN); Povorcitinib (USAN/INN); Povorcitinib phosphate (USAN); Nibrozetone (USAN); Lomedeucitinib (USAN); Flizasertib (USAN/INN); Ocadusertib (USAN); Upacicalcet sodium (USAN); Upacicalcet (USAN/INN); Zasocitinib (USAN/INN); Ofirnoflast (USAN/INN); Envudeucitinib (USAN/INN); Envudeucitinib hydrochloride (USAN)

[Related pathways]
MAPK signaling pathway; NF-kappa B signaling pathway; Autophagy - animal; Toll-like receptor signaling pathway

[References]
Vandenabeele P and Bertrand MJ. The role of the IAP E3 ubiquitin ligases in regulating pattern-recognition receptor signalling. Nat Rev Immunol 12:833-44 (2012) doi:10.1038/nri3325
Strober W et al. Signalling pathways and molecular interactions of NOD1 and NOD2. Nat Rev Immunol 6:9-20 (2006) doi:10.1038/nri1747
Estornes Y and Bertrand MJ. IAPs, regulators of innate immunity and inflammation. Semin Cell Dev Biol 39:106-14 (2015) doi:10.1016/j.semcdb.2014.03.035
Jakopin Z. Nucleotide-binding oligomerization domain (NOD) inhibitors: a rational approach toward inhibition of NOD signaling pathway. J Med Chem 57:6897-918 (2014) doi:10.1021/jm401841p
Caruso R et al. NOD1 and NOD2: signaling, host defense, and inflammatory disease. Immunity 41:898-908 (2014) doi:10.1016/j.immuni.2014.12.010
Murray PJ. Beyond peptidoglycan for Nod2. Nat Immunol 10:1053-4 (2009) doi:10.1038/ni1009-1053
Lecat A et al. The protein Nod2: an innate receptor more complex than previously assumed. Biochem Pharmacol 80:2021-31 (2010) doi:10.1016/j.bcp.2010.07.016
Man SM and Kanneganti TD. Converging roles of caspases in inflammasome activation, cell death and innate immunity. Nat Rev Immunol 16:7-21 (2016) doi:10.1038/nri.2015.7
Broz P and Dixit VM. Inflammasomes: mechanism of assembly, regulation and signalling. Nat Rev Immunol 16:407-20 (2016) doi:10.1038/nri.2016.58
Man SM and Kanneganti TD. Regulation of inflammasome activation. Immunol Rev 265:6-21 (2015) doi:10.1111/imr.12296
Jo EK et al. Molecular mechanisms regulating NLRP3 inflammasome activation. Cell Mol Immunol 13:148-59 (2016) doi:10.1038/cmi.2015.95
Broz P and Monack DM. Newly described pattern recognition receptors team up against intracellular pathogens. Nat Rev Immunol 13:551-65 (2013) doi:10.1038/nri3479
Rathinam VA et al. Regulation of inflammasome signaling. Nat Immunol 13:333-42 (2012) doi:10.1038/ni.2237
Sutterwala FS et al. Mechanism of NLRP3 inflammasome activation. Ann N Y Acad Sci 1319:82-95 (2014) doi:10.1111/nyas.12458
Latz E et al. Activation and regulation of the inflammasomes. Nat Rev Immunol 13:397-411 (2013) doi:10.1038/nri3452
Blander JM. A long-awaited merger of the pathways mediating host defence and programmed cell death. Nat Rev Immunol 14:601-18 (2014) doi:10.1038/nri3720
von Moltke J et al. Recognition of bacteria by inflammasomes. Annu Rev Immunol 31:73-106 (2013) doi:10.1146/annurev-immunol-032712-095944
Abais JM et al. Redox regulation of NLRP3 inflammasomes: ROS as trigger or effector? Antioxid Redox Signal 22:1111-29 (2015) doi:10.1089/ars.2014.5994
Storek KM and Monack DM. Bacterial recognition pathways that lead to inflammasome activation. Immunol Rev 265:112-29 (2015) doi:10.1111/imr.12289
Hu H and Sun SC. Ubiquitin signaling in immune responses. Cell Res 26:457-83 (2016) doi:10.1038/cr.2016.40
Guo H et al. Inflammasomes: mechanism of action, role in disease, and therapeutics. Nat Med 21:677-87 (2015) doi:10.1038/nm.3893
Man SM and Kanneganti TD. Gasdermin D: the long-awaited executioner of pyroptosis. Cell Res 25:1183-4 (2015) doi:10.1038/cr.2015.124
Rathinam VA et al. TRIF licenses caspase-11-dependent NLRP3 inflammasome activation by gram-negative bacteria. Cell 150:606-19 (2012) doi:10.1016/j.cell.2012.07.007
Kerur N et al. IFI16 acts as a nuclear pathogen sensor to induce the inflammasome in response to Kaposi Sarcoma-associated herpesvirus infection. Cell Host Microbe 9:363-75 (2011) doi:10.1016/j.chom.2011.04.008
Heilig R and Broz P. Function and mechanism of the pyrin inflammasome. Eur J Immunol 48:230-238 (2018) doi:10.1002/eji.201746947
Chakrabarti A et al. RNase L activates the NLRP3 inflammasome during viral infections. Cell Host Microbe 17:466-77 (2015) doi:10.1016/j.chom.2015.02.010
